A KEGG ortholog group

## Functional classification
KEGG Orthology (KO) > Brite Hierarchies > Protein families: genetic information processing > Spliceosome
Spliceosome > Other splicing related proteins > Proteins involved in snRNP biogenesis > SMN complex factors

The ortholog described above: gem associated protein 7
KEGG ortholog K13135
Symbol: GEMIN7, SIP3

## Genes in model organisms
Homo sapiens (human): GEMIN7
Mus musculus (house mouse): Gemin7
Caenorhabditis elegans (nematode): C24H11.5
Rattus norvegicus (rat): Gemin7, Gemin7l1
Danio rerio (zebrafish): gemin7

## References
Chari A et al. An assembly chaperone collaborates with the SMN complex to generate spliceosomal SnRNPs. Cell 135:497-509 (2008) doi:10.1016/j.cell.2008.09.020
